Organism: Homo sapiens

Regulation collected from pathway and interaction resources:
FOXP3 (Forkhead box protein P3) regulates transcription of [this gene product] [HTRIdb; PMID 20554955]

Intercellular roles and location: plasma membrane, receptor

Target: TRBV30
Identifier: A0A0K0K1B3
Protein name: T cell receptor beta variable 30